Target: RPE65
Organism: Homo sapiens
Identifier: Q16518
Protein name: Retinoid isomerohydrolase

Regulation collected from pathway and interaction resources:
1. LHX2 (LIM/homeobox protein Lhx2) induces transcription of RPE65 [ExTRI, NTNU.Curated; PMID 24634209]
2. OTX2 (Homeobox protein OTX2) induces transcription of RPE65 [ExTRI, NTNU.Curated; PMID 24634209]
3. SOX9 (Transcription factor SOX-9) induces transcription of RPE65 [ExTRI, NTNU.Curated, ORegAnno, DoRothEA confidence D; PMID 24634209]
4. Small molecules without a cited paper, each acts on RPE65: 444795 [CancerDrugsDB]

Intercellular roles and location: intracellular, plasma membrane